VWA7
Organism: Homo sapiens
Identifier: Q9Y334
Protein name: von Willebrand factor A domain-containing protein 7

Regulation collected from pathway and interaction resources:
1. MYC (Myc proto-oncogene protein) regulates transcription of VWA7 [HTRIdb; PMID 18414489]

Intercellular roles and location: ecm, intracellular, secreted